uncharacterized protein
KEGG ortholog K07150

Functional classification:
KEGG Orthology (KO) > Not Included in Pathway or Brite > Poorly characterized > Function unknown

Genes in model organisms:
Escherichia coli K-12 MG1655: yqgA
Bacillus subtilis subsp. subtilis 168: ydfK

Cross-references:
COG: COG1811
